Type: small molecule
Organism: Homo sapiens

Targets:
[this small molecule] up-regulates the quantity of messenger RNA (small molecule) as its precursor. PMID 19224921
[this small molecule] up-regulates the activity of SF3b (complex) by relocalization. PMID 32140746

Regulator: precursor messenger RNA
Identifier: CHEBI:139356